GDP-alpha-D-mannose biosynthesis in Pseudomonas aeruginosa (strain UCBPP-PA14)

Class: Nucleotide-sugar biosynthesis

Sub-pathway: alpha-D-mannose 1-phosphate from D-fructose 6-phosphate
Step 2 of 2: Phosphomannomutase/phosphoglucomutase, gene algC (PA14_70270), UniProt Q02E40, EC 5.4.2.2, 5.4.2.8
  alpha-D-mannose 1-phosphate = D-mannose 6-phosphate [RHEA:11140]
  alpha-D-glucose 1-phosphate = alpha-D-glucose 6-phosphate [RHEA:23536]
  Cofactors: Mg(2+)
  Function: Highly reversible phosphoryltransferase. The phosphomannomutase activity produces a precursor for alginate polymerization, the alginate layer causes a mucoid phenotype and provides a protective barrier against host immune defenses and antibiotics. Also involved in core lipopolysaccaride (LPS) biosynthesis due to its phosphoglucomutase activity. Essential for rhamnolipid production, an exoproduct correlated with pathogenicity. Required for biofilm production. The reaction proceeds via 2 processive phosphoryl transferase reactions; first from enzyme-phospho-Ser-108 to the substrate (generating a bisphosphorylated substrate intermediate and a dephosphorylated enzyme), a 180 degree rotation of the intermediate (probably aided by movement of domain 4), and subsequent transfer of phosphate back to the enzyme.
